Reaction: sulfuretin + 2 H2O = O2 + butein
Not balanced or not checked.

The same reaction in each source database:
- ModelSEED: O2 + 2 H+ + Butein = 2 H2O + Sulfuretin

Names: RXN-8008.c; RXN-8008.v; aureusidin synthase
EC numbers: 1.21.3.6 (aureusidin synthase)
Source identifiers: ModelSEED rxn24559, ModelSEED rxn24560
MetaNetX MNXR177053
